Organism: Homo sapiens
Source: CORUM
Cell line: HEK293 cells
Purification: bioluminescence resonance energy transfer
Reference: PMID 24405750

Subunits (2):
- CNIH4 (cornichon family member 4): Protein cornichon homolog 4
- PTAFR (platelet activating factor receptor): Platelet-activating factor receptor

Complex: CNIH4-PTAFR complex
CNIH4 interacts with newly synthesized G protein-coupled receptors (GPCR) and controls their export from the endoplasmic reticulum (PMID: 24405750).
Functions: intracellular protein transport; G protein-coupled receptor signaling pathway
